Type: protein
Organism: Homo sapiens

Curated causal relations that act on it:
DZIP3 (E3 ubiquitin-protein ligase DZIP3) up-regulates the activity of [this protein] by monoubiquitination at Lys119 (IQAVLLPkKTESHHK).
  Evidence (PMID 18206970; Homo sapiens, HEK-293 cell): 2A-HUB catalyzes monoubiquitination of H2A at lysine 119, functioning as a combinatoric component of the repression machinery required for specific gene regulation programs. Thus, 2A-HUB mediates a selective repression of a specific set of chemokine genes in macrophages, critically modulating migratory responses to TLR activation. H2A monoubiquitination acts to prevent FACT recruitment at the transcriptional promoter region, blocking RNA polymerase II release at the early stage of elongation.

RPS6KA5 (Ribosomal protein S6 kinase alpha-5) up-regulates the activity of [this protein] by phosphorylation at Ser2 (sGRGKQGG).
  Evidence (PMID 15010469; in vitro): We found that MSK1 phosphorylated histone H2A on serine 1, and mutation of serine 1 to alanine blocked the inhibition of transcription by MSK1. Furthermore, we found that acetylation of histone H3 by the p300 and CREB-binding protein associated factor, PCAF, suppressed the kinase-dependent inhibition of transcription. These results suggest that acetylation of histones may stimulate transcription by suppressing an inhibitory phosphorylation by a kinase as MSK1.

SLBP (Histone RNA hairpin-binding protein) increases the expression of [this protein] by translation regulation.
  Evidence (PMID 19155325; Homo sapiens, U2-OS cell): Synthesis of mature histone mRNA requires only a single processing reaction: an endonucleolytic cleavage between a conserved stem-loop and a purine-rich downstream element to form the 3' end. The stem-loop binding protein (SLBP) is required for processing, and following processing, histone mRNA is transported to the cytoplasm, where SLBP participates in translation of the histone mRNA We used radiolabeled probes generated by PCR targeting the open reading frame (ORF) to detect histones H2A, H2B, H3, H4, and H1 and used 7SK snRNA as a loading control (Fig. 2A). The abundance of histone H2A, H2B, H3, and H4 mRNAs is reduced to 37% to 70% of control levels in the SLBP knockdown cells when compared to the C2 control.

Regulated entity: H2AW
Identifier: Q7L7L0
Protein name: Histone H2A type 3